mannuronic acid
Rattus norvegicus, Comparative Toxicogenomics Database, MeSH C008324

Mannuronic acid results in decreased activity of protein:
- Mmp2 (PMID 17464766)
